N-acetyl-β-D-glucosaminidases

Organism: Bacillus subtilis 168
Source: SubtiWiki functional category

Genes and their functions:
- lytD (BSU_35780): minor autolysin, cell separation
   product: peptidoglycan N-acetylglucosaminidase
   EC: 3.2.1.96
   reaction: hydrolysis of the glycosidic bond between N-acetyl--d-glucosamine residues and adjacent monosaccharides [PMID 18266855]; Endohydrolysis of the N,N'-diacetylchitobiosyl unit in high-mannose glycopeptides and glycoproteins containing the -(Man(GlcNAc)(2))Asn-structure. One N-acetyl-D-glucosamine residue remains attached to the protein, the rest of the oligosaccharide is released intact (according to UniProt)
   localization: extracellular (signal peptide) [PMID 18957862]
- lytG (BSU_31120): cell wall turnover
   product: peptidoglycan N-acetylglucosaminidase
   reaction: hydrolysis of the glycosidic bond between N-acetyl-β-d-glucosamine residues and adjacent monosaccharides [PMID 18266855]
   localization: secreted (according to Swiss-Prot)

Parent categories: Cellular processes > Cell envelope and cell division > Cell wall degradation/ turnover
